MNXR147036: S-adenosyl-L-methionine:L-tryptophan N-methyltransferase

Reaction: S-adenosyl-L-homocysteine (MNXM1102167) + H(+) (MNXM1) + N(alpha)-methyl-L-tryptophan (MNXM733782) = S-adenosyl-L-methionine (MNXM1363767) + L-tryptophan (MNXM741553)
Mass and charge balanced.

The same reaction in each source database:
- KEGG R00683 (S-adenosyl-L-methionine:L-tryptophan N-methyltransferase): S-Adenosyl-L-methionine + L-Tryptophan <=> S-Adenosyl-L-homocysteine + Abrine
- Rhea 80771: L-tryptophan + S-adenosyl-L-methionine = N(alpha)-methyl-L-tryptophan + S-adenosyl-L-homocysteine + H(+)
- ModelSEED rxn00482 (S-Adenosyl-L-methionine:L-tryptophan N-methyltransferase; R00683): S-Adenosyl-L-methionine + L-Tryptophan = S-Adenosyl-homocysteine + H+ + Abrine
